FBN1 (fibrillin 1)
Signalling relations curated in SPIKE. Organism: Homo sapiens.

- Interacts with: FBLN2 (IP) [PMID 16713569]; RHOB (Y2H) [PMID 19637314]